MNXR197228: reaction in the MetaNetX namespace

Reaction: (Z)-(indol-3-yl)-N-(sulfonatooxy)methanimidothioate = sulfate + indolylmethylisothiocyanate
Mass and charge balanced.
Compounds:
- (Z)-(indol-3-yl)-N-(sulfonatooxy)methanimidothioate (MNXM1372488; chebi:195189), C10H8N2O4S2, charge -2, SMILES O=S(=O)([O-])O/N=C(\[S-])CC1=CNC2=C1C=CC=C2
- sulfate (MNXM58; chebi:16189), O4S, charge -2, SMILES O=S(=O)([O-])[O-]
- indolylmethylisothiocyanate (MNXM7445; metacycM:CPDQT-429), C10H8N2S, charge 0, SMILES S=C=NCC1=CNC2=C1C=CC=C2

The same reaction in each source database:
- MetaCyc RXNQT-4350: (indol-3-yl)-N-(sulfonatooxy)methanimidothioate => indolylmethylisothiocyanate + sulfate
